Organism: Bacillus subtilis 168
Source: SubtiWiki

Activated targets (2):
Operon yvfR-yvfS
  - yvfR (BSU_34090), ABC transporter (ATP-binding protein): transcription activation
  - yvfS (BSU_34080), ABC transporter (transmembrane subunit): transcription activation

Regulon: yvfu regulon
Regulator gene: two-component response regulator [YvfT]
